5,8,11,14-Eicosatetraynoic Acid
Luidia clathrata, Comparative Toxicogenomics Database, MeSH D015117

Effects on cell and tissue processes:
- 5,8,11,14-Eicosatetraynoic Acid inhibits the reaction [1-methyladenine results in increased oocyte maturation], in Oocytes (PMID 6094288)
